Disulfiram
Oryzias latipes, Comparative Toxicogenomics Database, MeSH D004221

Disulfiram results in decreased expression of mRNA:
- MESPBA (PMID 16573733)
